Ecdysterone
Drosophila melanogaster, Comparative Toxicogenomics Database, MeSH D004441

Ecdysterone results in increased expression of mRNA:
- dare, Dronc, Jheh3, lic, lok, Lsp1beta, POSH, Strica, TP53, Vha44 (PMID 15776001)

Ecdysterone results in decreased expression of mRNA:
- Akt, cass, dib, E2f2, EcR, Diap2, Lsp1gamma, mTor, to (PMID 15776001)

Effects on cell and tissue processes:
- [[Cadmium Chloride results in increased abundance of Cadmium] which affects ecdysone metabolic process] which results in decreased abundance of Ecdysterone, in Body Regions (PMID 34508823)
